# Demethylmacrocin
KEGG compound C02400
Also called: 2'''-O-Demethyllactenocin

Properties
- Formula: C44H73NO17
- Exact mass: 887.4879
- Mol weight: 888.05
- Sequence: 0 Mtk  1 Mtd  2 Mtd  3 Man  4 Mte  5 Etk  6 Mtk  7 Man
- Type: PK
- Organism: Actinomycetes; Streptomyces fradiae
- Gene: 0-2 tylG [UP:O33954]; 3 tylG [UP:O33955]; 4-5 tylG [UP:O33956]; 6 tylG [UP:O33957]; 7 tylG [UP:O33958]

Reactions
- S-Adenosyl-L-methionine + Demethylmacrocin <=> S-Adenosyl-L-homocysteine + Macrocin (R02859, EC 2.1.1.102)
- Demethyllactenocin + dTDP-L-mycarose <=> Demethylmacrocin + dTDP (R06452, EC 2.4.1.318)

Pathways
- Biosynthesis of 12-, 14- and 16-membered macrolides (map00522)
- Metabolic pathways (map01100)
- Biosynthesis of secondary metabolites (map01110)

Modules
- Tylosin biosynthesis, methylmalonyl-CoA + malonyl-CoA => tylactone => tylosin (M00773)

Classification
- Lipids > PK  Polyketides > PK04 Macrolides and lactone polyketides

Cross-references
- PubChem: 5434
- ChEBI: 15906
- KNApSAcK: C00018437
- J-GLOBAL: J138.421J
